Relations of Homo sapiens CALB1 in Comparative Toxicogenomics Database, through Pathway Commons
This database curates links between chemicals and genes. Its gene-to-gene pairs are inferred by rule, often only because both genes are linked to the same chemical, so the cited papers may not show a direct effect.

CALB1 has its expression controlled by NOG [PMID 27188386].
CALB1 is affected by 2,3,7,8-tetrachlorodibenzodioxine [PMID 11007951, 17337447, 21354282]; CGP 52608 [PMID 28238834]; N(alpha)-methyl-L-tryptophan [PMID 31054353]; acrylamide [PMID 32763439]; aflatoxin B1 [PMID 27153756]; all-trans-retinoic acid [PMID 21934132]; belinostat [PMID 26272509]; benzo[a]pyrene [PMID 27901495]; cadmium sulfate [PMID 21783983]; calcitriol [PMID 15883024, 15922086, 16857747]; cisplatin [PMID 23287709, 29051111, 35403300]; copper(II) sulfate [PMID 19549813]; cycloheximide [PMID 11007951]; diethanolamine [PMID 35812078]; dorsomorphin [PMID 27188386]; entinostat [PMID 26272509, 27188386]; ivermectin [PMID 32959892]; mercury dibromide [PMID 26272509, 27188386]; p-chloromercuribenzoic acid [PMID 26272509]; paracetamol [PMID 26690555]; phenylmercury acetate [PMID 26272509, 27188386]; quercetin [PMID 19207037]; sodium arsenite [PMID 34032870]; thalidomide [PMID 24154490]; trichostatin A [PMID 24935251].
CALB1 is affected by valproic acid [PMID 24383497, 24935251, 25979313, 26272509, 28001369]; vandetanib [PMID 16052530]; vorinostat [PMID 27188386].
CALB1 is in a complex with RORA.